probable transporter (PA0166)

Organism: Pseudomonas aeruginosa PAO1
Location: Cytoplasmic Membrane
General function: transmembrane transport, transport
Specific function: transporter activity

Gene Ontology:
Component: integral component of membrane; membrane
Function: transporter activity
Process: transmembrane transport; transport